Proposed signaling pathway by which the mutant GPD1-L and NADH downregulate cardiac Na+ channel by causing PKC activation and ROS overproduction from the complex III of mitochondrial electron transport chain
Reactive Oxygen Species Originating from Mitochondria Regulate the Cardiac Sodium Channel. Man Liu, et al. Circ Res. ;107(8):967-974. PMC2955818, F6

A proposed signaling pathway by which the mutant GPD1-L and NADH downregulate cardiac Na+ channel by causing PKC activation and ROS overproduction from the complex III of mitochondrial electron transport chain. Reactive oxygen species (ROS) are released from the mitochondria by the IMAC that is modulated by the mBzR. NAD+ upregulates the cardiac Na+ channel through PKA activation and inhibition of ROS overproduction.

Text mining of the figure suggests these Homo sapiens genes: PRKCZ, PRKCI, PRKCQ, PRKAR2B, PRKCH, GPD1L, PRKAR2A, CCL26, INA, PRKCD, PRKAR1A, PRKCE, PRKCG, PRKD3, PRKAR1B, PRKCA, PRKCB, PRKACA, PRKACG, PRKACB
